Prazosin
Organism: Homo sapiens

Receptors in cell-cell communication lists:
1. ACKR3 (Atypical chemokine receptor 3): listed by MetaLinksDB; metabolite binding; score 366
2. ADORA1 (Adenosine receptor A1): listed by MetaLinksDB; metabolite binding; score 366
3. ADORA2A (Adenosine receptor A2a): listed by MetaLinksDB; metabolite binding; score 366
4. ADORA2B (Adenosine receptor A2b): listed by MetaLinksDB; metabolite binding; score 366
5. ADRA1A (Alpha-1A adrenergic receptor): listed by MetaLinksDB; metabolite binding; score 999; metabolite inhibition
6. ADRA1B (Alpha-1B adrenergic receptor): listed by MetaLinksDB; metabolite binding; score 999; metabolite inhibition
7. ADRA1D (Alpha-1D adrenergic receptor): listed by MetaLinksDB; metabolite binding; score 999; metabolite inhibition
8. ADRA2A (Alpha-2A adrenergic receptor): listed by MetaLinksDB; metabolite binding; score 973; metabolite inhibition
9. ADRA2C (Alpha-2C adrenergic receptor): listed by MetaLinksDB; metabolite binding; score 972; metabolite inhibition
10. ADRB1 (Beta-1 adrenergic receptor): listed by MetaLinksDB; metabolite binding; score 840
11. ADRB2 (Beta-2 adrenergic receptor): listed by MetaLinksDB; metabolite binding; score 815
12. ADRB3 (Beta-3 adrenergic receptor): listed by MetaLinksDB; metabolite binding; score 678
13. AGTR1 (Type-1 angiotensin II receptor): listed by MetaLinksDB; metabolite binding; score 413
14. AGTR2 (Type-2 angiotensin II receptor): listed by MetaLinksDB; metabolite binding; score 366
15. APLNR (Apelin receptor): listed by MetaLinksDB; metabolite binding; score 366
16. AVPR1A (Vasopressin V1a receptor): listed by MetaLinksDB; metabolite binding; score 436
17. AVPR1B (Vasopressin V1b receptor): listed by MetaLinksDB; metabolite binding; score 419
18. AVPR2 (Vasopressin V2 receptor): listed by MetaLinksDB; metabolite binding; score 366
19. BDKRB1 (B1 bradykinin receptor): listed by MetaLinksDB; metabolite binding; score 366
20. BRS3 (Bombesin receptor subtype-3): listed by MetaLinksDB; metabolite binding; score 366
21. CCKAR (Cholecystokinin receptor type A): listed by MetaLinksDB; metabolite binding; score 366
22. CCKBR (Gastrin/cholecystokinin type B receptor): listed by MetaLinksDB; metabolite binding; score 366
23. CCR1 (C-C chemokine receptor type 1): listed by MetaLinksDB; metabolite binding; score 366
24. CCR3 (C-C chemokine receptor type 3): listed by MetaLinksDB; metabolite binding; score 366
25. CCR4 (C-C chemokine receptor type 4): listed by MetaLinksDB; metabolite binding; score 366
26. CCR5 (C-C chemokine receptor type 5): listed by MetaLinksDB; metabolite binding; score 366
27. CCR9 (C-C chemokine receptor type 9): listed by MetaLinksDB; metabolite binding; score 366
28. CNR1 (Cannabinoid receptor 1): listed by MetaLinksDB; metabolite binding; score 366
29. CNR2 (Cannabinoid receptor 2): listed by MetaLinksDB; metabolite binding; score 366
30. CXCR4 (C-X-C chemokine receptor type 4): listed by MetaLinksDB; metabolite binding; score 366
31. CXCR6 (C-X-C chemokine receptor type 6): listed by MetaLinksDB; metabolite binding; score 366
32. DRD2 (Dopamine receptor D2): listed by MetaLinksDB; metabolite binding; score 477
33. DRD3 (Dopamine receptor D3): listed by MetaLinksDB; metabolite binding; score 366
34. DRD4 (Dopamine receptor D4): listed by MetaLinksDB; metabolite binding; score 497
35. DRD5 (Dopamine receptor D5): listed by MetaLinksDB; metabolite binding; score 366
36. EDNRA (Endothelin-1 receptor): listed by MetaLinksDB; metabolite binding; score 426
37. EDNRB (Endothelin receptor type B): listed by MetaLinksDB; metabolite binding; score 366
38. FFAR4 (Free fatty acid receptor 4): listed by MetaLinksDB; metabolite binding; score 366
39. GALR1 (Galanin receptor type 1): listed by MetaLinksDB; metabolite binding; score 366
40. GALR2 (Galanin receptor type 2): listed by MetaLinksDB; metabolite binding; score 366
41. GALR3 (Galanin receptor type 3): listed by MetaLinksDB; metabolite binding; score 366
42. GHSR (Growth hormone secretagogue receptor type 1): listed by MetaLinksDB; metabolite binding; score 366
43. GNRHR (Gonadotropin-releasing hormone receptor): listed by MetaLinksDB; metabolite binding; score 366
44. GPR119 (Glucose-dependent insulinotropic receptor): listed by MetaLinksDB; metabolite binding; score 366
45. GPR12 (G protein-coupled receptor 12): listed by MetaLinksDB; metabolite binding; score 366
46. GPR135 (G protein-coupled receptor 135): listed by MetaLinksDB; metabolite binding; score 366
47. GPR139 (Probable G protein-coupled receptor 139): listed by MetaLinksDB; metabolite binding; score 366
48. GPR142 (G protein-coupled receptor 142): listed by MetaLinksDB; metabolite binding; score 366
49. GPR148 (Probable G protein-coupled receptor 148): listed by MetaLinksDB; metabolite binding; score 366
50. GPR150 (Probable G protein-coupled receptor 150): listed by MetaLinksDB; metabolite binding; score 366
51. GPR151 (G protein-coupled receptor 151): listed by MetaLinksDB; metabolite binding; score 366
52. GPR173 (Probable G protein-coupled receptor 173): listed by MetaLinksDB; metabolite binding; score 366
53. GPR176 (G protein-coupled receptor 176): listed by MetaLinksDB; metabolite binding; score 366
54. GPR19 (Probable G protein-coupled receptor 19): listed by MetaLinksDB; metabolite binding; score 366
55. GPR22 (G protein-coupled receptor 22): listed by MetaLinksDB; metabolite binding; score 366
56. GPR26 (G protein-coupled receptor 26): listed by MetaLinksDB; metabolite binding; score 366
57. GPR27 (Probable G protein-coupled receptor 27): listed by MetaLinksDB; metabolite binding; score 366
58. GPR3 (G protein-coupled receptor 3): listed by MetaLinksDB; metabolite binding; score 366
59. GPR37 (Prosaposin receptor GPR37): listed by MetaLinksDB; metabolite binding; score 366
60. GPR37L1 (G protein-coupled receptor 37-like 1): listed by MetaLinksDB; metabolite binding; score 366
61. GPR39 (G protein-coupled receptor 39): listed by MetaLinksDB; metabolite binding; score 366
62. GPR45 (Probable G protein-coupled receptor 45): listed by MetaLinksDB; metabolite binding; score 366
63. GPR52 (G protein-coupled receptor 52): listed by MetaLinksDB; metabolite binding; score 366
64. GPR6 (G protein-coupled receptor 6): listed by MetaLinksDB; metabolite binding; score 366
65. GPR61 (G protein-coupled receptor 61): listed by MetaLinksDB; metabolite binding; score 366
66. GPR62 (G protein-coupled receptor 62): listed by MetaLinksDB; metabolite binding; score 366
67. GPR63 (Probable G protein-coupled receptor 63): listed by MetaLinksDB; metabolite binding; score 366
68. GPR65 (G protein-coupled receptor 65): listed by MetaLinksDB; metabolite binding; score 366
69. GPR78 (G protein-coupled receptor 78): listed by MetaLinksDB; metabolite binding; score 366
70. GPR83 (G protein-coupled receptor 83): listed by MetaLinksDB; metabolite binding; score 366
71. GPR84 (G protein-coupled receptor 84): listed by MetaLinksDB; metabolite binding; score 366
72. GPR85 (Probable G protein-coupled receptor 85): listed by MetaLinksDB; metabolite binding; score 366
73. GPR88 (G protein-coupled receptor 88): listed by MetaLinksDB; metabolite binding; score 366
74. GRPR (Gastrin-releasing peptide receptor): listed by MetaLinksDB; metabolite binding; score 366
75. HCRTR1 (Orexin/Hypocretin receptor type 1): listed by MetaLinksDB; metabolite binding; score 419
76. HCRTR2 (Orexin receptor type 2): listed by MetaLinksDB; metabolite binding; score 419
77. HRH2 (Histamine H2 receptor): listed by MetaLinksDB; metabolite binding; score 366
78. HRH3 (Histamine H3 receptor): listed by MetaLinksDB; metabolite binding; score 366
79. HRH4 (Histamine H4 receptor): listed by MetaLinksDB; metabolite binding; score 366
80. HTR1A (5-hydroxytryptamine receptor 1A): listed by MetaLinksDB; metabolite binding; score 572
81. HTR1B (5-hydroxytryptamine receptor 1B): listed by MetaLinksDB; metabolite binding; score 522
82. HTR1E (5-hydroxytryptamine receptor 1E): listed by MetaLinksDB; metabolite binding; score 366
83. HTR1F (5-hydroxytryptamine receptor 1F): listed by MetaLinksDB; metabolite binding; score 366
84. HTR2B (5-hydroxytryptamine receptor 2B): listed by MetaLinksDB; metabolite binding; score 484
85. HTR2C (5-hydroxytryptamine receptor 2C): listed by MetaLinksDB; metabolite binding; score 487
86. HTR4 (5-hydroxytryptamine receptor 4): listed by MetaLinksDB; metabolite binding; score 469
87. HTR5A (5-hydroxytryptamine receptor 5A): listed by MetaLinksDB; metabolite binding; score 366
88. HTR6 (5-hydroxytryptamine receptor 6): listed by MetaLinksDB; metabolite binding; score 366
89. HTR7 (5-hydroxytryptamine receptor 7): listed by MetaLinksDB; metabolite binding; score 589
90. KCNH2 (Voltage-gated inwardly rectifying potassium channel KCNH2): listed by MetaLinksDB; metabolite inhibition; score 851
91. KCNH6 (Voltage-gated inwardly rectifying potassium channel KCNH6): listed by MetaLinksDB; metabolite inhibition; score 800
92. KCNH7 (Voltage-gated inwardly rectifying potassium channel KCNH7): listed by MetaLinksDB; metabolite inhibition; score 800
93. KISS1R (KiSS-1 receptor): listed by MetaLinksDB; metabolite binding; score 366
94. LPAR1 (Lysophosphatidic acid receptor 1): listed by MetaLinksDB; metabolite binding; score 366
95. LPAR2 (Lysophosphatidic acid receptor 2): listed by MetaLinksDB; metabolite binding; score 366
96. LPAR3 (Lysophosphatidic acid receptor 3): listed by MetaLinksDB; metabolite binding; score 366
97. LTB4R (Leukotriene B4 receptor 1): listed by MetaLinksDB; metabolite binding; score 366
98. LTB4R2 (Leukotriene B4 receptor 2): listed by MetaLinksDB; metabolite binding; score 366
99. MC1R (Melanocyte-stimulating hormone receptor): listed by MetaLinksDB; metabolite binding; score 366
100. MC2R (Adrenocorticotropic hormone receptor): listed by MetaLinksDB; metabolite binding; score 366
101. MC3R (Melanocortin receptor 3): listed by MetaLinksDB; metabolite binding; score 366
102. MC4R (Melanocortin receptor 4): listed by MetaLinksDB; metabolite binding; score 366
103. MC5R (Melanocortin receptor 5): listed by MetaLinksDB; metabolite binding; score 366
104. MCHR1 (Melanin-concentrating hormone receptor 1): listed by MetaLinksDB; metabolite binding; score 366
105. MCHR2 (Melanin-concentrating hormone receptor 2): listed by MetaLinksDB; metabolite binding; score 366
106. MLNR (Motilin receptor): listed by MetaLinksDB; metabolite binding; score 366
107. NMBR (Neuromedin-B receptor): listed by MetaLinksDB; metabolite binding; score 366
108. NMUR1 (Neuromedin-U receptor 1): listed by MetaLinksDB; metabolite binding; score 366
109. NMUR2 (Neuromedin-U receptor 2): listed by MetaLinksDB; metabolite binding; score 366
110. NPBWR2 (Neuropeptides B/W receptor type 2): listed by MetaLinksDB; metabolite binding; score 366
111. NPFFR1 (Neuropeptide FF receptor 1): listed by MetaLinksDB; metabolite binding; score 366
112. NPFFR2 (Neuropeptide FF receptor 2): listed by MetaLinksDB; metabolite binding; score 366
113. NPSR1 (Neuropeptide S receptor): listed by MetaLinksDB; metabolite binding; score 366
114. NPY1R (Neuropeptide Y receptor type 1): listed by MetaLinksDB; metabolite binding; score 366
115. NPY2R (Neuropeptide Y receptor type 2): listed by MetaLinksDB; metabolite binding; score 366
116. NPY4R (Neuropeptide Y receptor type 4): listed by MetaLinksDB; metabolite binding; score 366
117. NPY5R (Neuropeptide Y receptor type 5): listed by MetaLinksDB; metabolite binding; score 366
118. NTSR1 (Neurotensin receptor type 1): listed by MetaLinksDB; metabolite binding; score 366
119. NTSR2 (Neurotensin receptor type 2): listed by MetaLinksDB; metabolite binding; score 366
120. OPN1LW (Long-wave-sensitive opsin 1): listed by MetaLinksDB; metabolite binding; score 366
121. OPN1SW (Short-wave-sensitive opsin 1): listed by MetaLinksDB; metabolite binding; score 366
122. OPN3 (Opsin-3): listed by MetaLinksDB; metabolite binding; score 366
123. OPN4 (Melanopsin): listed by MetaLinksDB; metabolite binding; score 366
124. OPN5 (Opsin-5): listed by MetaLinksDB; metabolite binding; score 366
125. OPRD1 (Delta-type opioid receptor): listed by MetaLinksDB; metabolite binding; score 748
126. OPRK1 (Kappa-type opioid receptor): listed by MetaLinksDB; metabolite binding; score 366
127. OPRL1 (Nociceptin receptor): listed by MetaLinksDB; metabolite binding; score 366
128. OPRM1 (Mu-type opioid receptor): listed by MetaLinksDB; metabolite binding; score 867
129. OXTR (Oxytocin receptor): listed by MetaLinksDB; metabolite binding; score 485
130. PRLHR (Prolactin-releasing peptide receptor): listed by MetaLinksDB; metabolite binding; score 366
131. PROKR1 (Prokineticin receptor 1): listed by MetaLinksDB; metabolite binding; score 366
132. PROKR2 (Prokineticin receptor 2): listed by MetaLinksDB; metabolite binding; score 366
133. PTGDR (Prostaglandin D2 receptor): listed by MetaLinksDB; metabolite binding; score 366
134. PTGER1 (Prostaglandin E2 receptor EP1 subtype): listed by MetaLinksDB; metabolite binding; score 366
135. PTGER2 (Prostaglandin E2 receptor EP2 subtype): listed by MetaLinksDB; metabolite binding; score 366
136. PTGER3 (Prostaglandin E2 receptor EP3 subtype): listed by MetaLinksDB; metabolite binding; score 366
137. PTGER4 (Prostaglandin E2 receptor EP4 subtype): listed by MetaLinksDB; metabolite binding; score 366
138. PTGFR (Prostaglandin F2-alpha receptor): listed by MetaLinksDB; metabolite binding; score 366
139. PTGIR (Prostacyclin receptor): listed by MetaLinksDB; metabolite binding; score 478
140. QRFPR (Pyroglutamylated RF-amide peptide receptor): listed by MetaLinksDB; metabolite binding; score 366
141. RHO (Rhodopsin): listed by MetaLinksDB; metabolite binding; score 366
142. RXFP3 (Relaxin-3 receptor 1): listed by MetaLinksDB; metabolite binding; score 366
143. RXFP4 (Relaxin-3 receptor 2): listed by MetaLinksDB; metabolite binding; score 366
144. SLC22A1 (Solute carrier family 22 member 1): listed by MetaLinksDB; metabolite inhibition; score 763
145. SLC22A3 (Solute carrier family 22 member 3): listed by MetaLinksDB; metabolite inhibition; score 744
146. SSTR1 (Somatostatin receptor type 1): listed by MetaLinksDB; metabolite binding; score 366
147. SSTR2 (Somatostatin receptor type 2): listed by MetaLinksDB; metabolite binding; score 366
148. SSTR4 (Somatostatin receptor type 4): listed by MetaLinksDB; metabolite binding; score 366
149. SSTR5 (Somatostatin receptor type 5): listed by MetaLinksDB; metabolite binding; score 366
150. TAAR1 (Trace amine-associated receptor 1): listed by MetaLinksDB; metabolite binding; score 416
151. TAAR2 (Trace amine-associated receptor 2): listed by MetaLinksDB; metabolite binding; score 366
152. TAAR5 (Trace amine-associated receptor 5): listed by MetaLinksDB; metabolite binding; score 366
153. TAAR6 (Trace amine-associated receptor 6): listed by MetaLinksDB; metabolite binding; score 366
154. TAAR8 (Trace amine-associated receptor 8): listed by MetaLinksDB; metabolite binding; score 366
155. TBXA2R (Thromboxane A2 receptor): listed by MetaLinksDB; metabolite binding; score 366
156. TRHR (Thyrotropin-releasing hormone receptor): listed by MetaLinksDB; metabolite binding; score 366
157. UTS2R (Urotensin-2 receptor): listed by MetaLinksDB; metabolite binding; score 366